Reaction: adenosine 3',5'-bisphosphate (MNXM1103458) + 2-naphthyl sulfate (MNXM1128603) + H(+) (MNXM1) = 3'-phosphoadenylyl sulfate (MNXM1104555) + 2-naphthol (MNXM4973)
Mass and charge balanced.
Compounds:
- adenosine 3',5'-bisphosphate (MNXM1103458; chebi:58343), C10H11N5O10P2, charge -4, SMILES NC1=NC=NC2=C1N=CN2[C@@H]1O[C@H](COP(=O)([O-])[O-])[C@@H](OP(=O)([O-])[O-])[C@H]1O
- 2-naphthyl sulfate (MNXM1128603; chebi:167170), C10H7O4S, charge -1, SMILES O=S(=O)([O-])OC1=CC2=CC=CC=C2C=C1
- H(+) (MNXM1; mnx:PROTON), H, charge 1, SMILES [H+]
- 3'-phosphoadenylyl sulfate (MNXM1104555; chebi:58339), C10H11N5O13P2S, charge -4, SMILES NC1=NC=NC2=C1N=CN2[C@@H]1O[C@H](COP(=O)([O-])OS(=O)(=O)[O-])[C@@H](OP(=O)([O-])[O-])[C@H]1O
- 2-naphthol (MNXM4973; chebi:10432), C10H8O, charge 0, SMILES OC1=CC=C2C=CC=CC2=C1

The same reaction in each source database:
- Rhea: 2-naphthol + 3'-phosphoadenylyl sulfate = 2-naphthyl sulfate + adenosine 3',5'-bisphosphate + H(+)
- SABIO-RK: 3'-Phosphoadenylyl sulfate + beta-Naphthol = Adenosine 3',5'-bisphosphate + 2-Naphthyl sulfate

Names: aryl sulfotransferase
EC numbers: 2.8.2.1 (aryl sulfotransferase)
Source identifiers: Rhea 66572, SABIO-RK 15904
MetaNetX MNXR194626
